Pathway figure: Anti-cancer effects and cell death pathways regulated by cannabinoids and the classical cannabinoid receptors
Paper: Can Hemp Help? Low-THC Cannabis and Non-THC Cannabinoids for the Treatment of Cancer. Farjana Afrin, et al. Cancers (Basel). 2020 Apr;12(4):1033. PMC7226605, F3
Candidate Homo sapiens genes, from OCR of the figure and alias matching: EIF2A, ATF4, TRIB3, MTOR
Candidate Mus musculus genes, from OCR of the figure and alias matching: Eif2a, Atf4, Trib3, Mtor

Caption: Anti-cancer effects and cell death pathways regulated by cannabinoids and the classical cannabinoid receptors. The activation of cannabinoid receptors (CBRs) drives sustained extracellular signal-regulated kinases (ERK) activity driving reactive oxygen species (ROS) production and leads to activation of cyclin kinase inhibitors resulting in G1 cell cycle arrest [,]. Agonism of cannabinoids receptors increases ceramide synthesis to induce endoplasmic reticulum (ER) stress driving phosphorylation and activity of the transcription factor eukaryotic translation initiation factor 2A (eIF2α), leading to upregulation of p8 and its downstream targets cyclic AMP-dependent transcription factor ATF-4 (ATF4), C/EBP homologous protein (CHOP), and tribbles homolog 3 (TRIB3). Activation of p8 inhibits the Akt/mTORC1 axis, driving autophagy-mediated cell death pathway upstream of apoptosis [].
